Category: secreted
Organism: Homo sapiens
Source: UniProt_keyword, locational category of intercellular communication

Members (2116):
, 2, A1BG, A2M, A2ML1, AADACL2, ABCB6, ABHD15, ABHD18, ABI3BP, ABO, ACAN, ACE, ACE2, ACHE, ACP3, ACP7, ACRBP, ADA2, ADAM12, ADAM23, ADAM28, ADAM9, ADAMDEC1, ADAMTS1, ADAMTS10, ADAMTS12, ADAMTS13, ADAMTS14, ADAMTS15, ADAMTS16, ADAMTS17, ADAMTS18, ADAMTS19, ADAMTS2, ADAMTS20, ADAMTS3, ADAMTS4, ADAMTS5, ADAMTS6, ADAMTS7, ADAMTS8, ADAMTS9, ADAMTSL1, ADAMTSL2, ADAMTSL3, ADAMTSL4, ADAMTSL5, ADCYAP1, ADGRB1
ADGRB2, ADGRE3, ADGRE4P, ADGRE5, ADGRF1, ADGRG1, ADIPOQ, ADISSP, ADM, ADM2, ADM5, ADPGK, AEBP1, AFM, AFP, AGER, AGGF1, AGR2, AGRN, AGRP, AGT, AHSG, AIMP1, AKR1B10, ALB, ALCAM, ALKAL1, ALKAL2, AMBN, AMBP, AMELX, AMELY, AMH, AMN, AMTN, AMY1A, AMY1B, AMY1C, AMY2A, AMY2B, ANG, ANGPT1, ANGPT2, ANGPT4, ANGPTL1, ANGPTL2, ANGPTL3, ANGPTL4, ANGPTL5, ANGPTL6
ANGPTL7, ANGPTL8, ANOS1, ANTXR2, ANXA1, ANXA2, ANXA2P2, AOAH, AOC1, APCS, APELA, APLN, APOA1, APOA2, APOA4, APOA5, APOB, APOC1, APOC2, APOC3, APOC4, APOD, APOE, APOF, APOH, APOL1, APOL4, APOM, APOO, APP, ARSF, ARSI, ARSJ, ARSK, ART5, ARTN, ASAH1, ASAH2, ASGR1, ASIP, ASPN, ATRN, AVP, AZGP1, B2M, B3GAT1, B4GALT1, B4GALT4, BAG6, BAGE
BAGE2, BAGE3, BAGE4, BAGE5, BCAN, BCHE, BDNF, BGLAP, BGN, BMP1, BMP10, BMP15, BMP2, BMP3, BMP4, BMP5, BMP6, BMP7, BMP8A, BMP8B, BMPER, BPI, BPIFA1, BPIFA2, BPIFA3, BPIFA4P, BPIFB1, BPIFB2, BPIFB3, BPIFB4, BPIFB6, BPIFC, BRINP2, BRINP3, BSPH1, BTBD17, BTC, BTD, BTN1A1, C14orf93, C15orf61, C16orf89, C17orf67, C17orf99, C1QA, C1QB, C1QBP, C1QC, C1QL1, C1QL2
C1QL3, C1QL4, C1QTNF1, C1QTNF12, C1QTNF2, C1QTNF3, C1QTNF4, C1QTNF5, C1QTNF6, C1QTNF7, C1QTNF8, C1QTNF9, C1QTNF9B, C1R, C1RL, C1S, C1orf54, C2, C22orf39, C2orf66, C3, C3orf33, C4A, C4B, C4BPA, C4BPB, C5, C5orf46, C6, C6orf120, C6orf15, C7, C8A, C8B, C8G, C9, C9orf72, CA11, CA6, CALCA, CALCB, CALR, CALU, CAMP, CARTPT, CASP4, CASP7, CBLIF, CBLN1, CBLN2
CBLN3, CBLN4, CCBE1, CCDC126, CCDC134, CCDC3, CCDC80, CCER2, CCK, CCL1, CCL11, CCL13, CCL14, CCL15, CCL16, CCL17, CCL18, CCL19, CCL2, CCL20, CCL21, CCL22, CCL23, CCL24, CCL25, CCL26, CCL27, CCL28, CCL3, CCL3L1, CCL4, CCL4L1, CCL5, CCL7, CCL8, CCN1, CCN2, CCN3, CCN4, CCN5, CCN6, CD14, CD160, CD163, CD163L1, CD164, CD177, CD200R1, CD209, CD274
CD300H, CD300LD-AS1, CD40, CD40LG, CD44, CD48, CD55, CD59, CD5L, CD6, CD63, CD74, CD8A, CD8B, CD9, CD99L2, CDCP1, CDNF, CDSN, CEACAM1, CEACAM16, CECR9, CEL, CELA1, CELA2A, CELA2B, CELF2-AS1, CEMIP, CER1, CES1P1, CES4A, CES5A, CETP, CFB, CFC1, CFC1B, CFD, CFH, CFHR1, CFHR2, CFHR3, CFHR4, CFHR5, CFI, CFP, CGA, CGB1, CGB2, CGB7, CGB8
CGREF1, CHAD, CHADL, CHGA, CHGB, CHI3L1, CHI3L2, CHIA, CHID1, CHIT1, CHL1, CHLSN, CHRD, CHRDL1, CHRDL2, CHST9, CHSY1, CILP, CILP2, CIROZ, CKLF, CLCA1, CLCA2, CLCA4, CLCF1, CLEC11A, CLEC18A, CLEC18B, CLEC18C, CLEC19A, CLEC3A, CLEC3B, CLEC4M, CLIC3, CLPS, CLPSL1, CLPSL2, CLU, CLUL1, CMA1, CNDP1, CNMD, CNPY4, CNTN4, CNTNAP3, COCH, COL10A1, COL11A1, COL11A2, COL12A1
COL14A1, COL15A1, COL16A1, COL17A1, COL18A1, COL19A1, COL1A1, COL1A2, COL20A1, COL21A1, COL22A1, COL24A1, COL26A1, COL27A1, COL28A1, COL2A1, COL3A1, COL4A1, COL4A2, COL4A3, COL4A4, COL4A5, COL4A6, COL5A1, COL5A2, COL5A3, COL6A1, COL6A2, COL6A3, COL6A5, COL6A6, COL7A1, COL8A1, COL8A2, COL9A1, COL9A2, COL9A3, COLEC10, COLEC11, COMP, COPA, CORIN, CORT, CP, CPA1, CPA2, CPA4, CPA5, CPA6, CPAMD8
CPB1, CPB2, CPE, CPN1, CPN2, CPQ, CPXM1, CPXM2, CPZ, CR1L, CRB1, CRB2, CREG1, CREG2, CRH, CRHBP, CRIM1, CRIPTO, CRISP2, CRISP3, CRISPLD1, CRISPLD2, CRLF1, CRLF2, CRP, CRTAC1, CRTAP, CRYAB, CSF1, CSF2, CSF2RA, CSF3, CSF3R, CSH1, CSH2, CSHL1, CSN1S1, CSN2, CSN3, CSPG5, CST1, CST11, CST2, CST3, CST4, CST5, CST6, CST7, CST8, CST9
CST9L, CST9LP1, CSTL1, CTF1, CTHRC1, CTRB1, CTRB2, CTSB, CTSD, CTSG, CTSK, CTSL, CTSS, CX3CL1, CXADR, CXCL1, CXCL10, CXCL11, CXCL12, CXCL13, CXCL14, CXCL16, CXCL17, CXCL2, CXCL3, CXCL5, CXCL6, CXCL8, CXCL9, CYB5D2, CYTL1, DAG1, DAND5, DAO, DBH, DCD, DCN, DDR1, DEAF1, DEFA1B, DEFA3, DEFA4, DEFA5, DEFA6, DEFB1, DEFB103B, DEFB104A, DEFB105A, DEFB106B, DEFB107B
DEFB108A, DEFB108B, DEFB109B, DEFB109C, DEFB109D, DEFB110, DEFB112, DEFB113, DEFB114, DEFB115, DEFB116, DEFB118, DEFB119, DEFB121, DEFB123, DEFB124, DEFB125, DEFB126, DEFB127, DEFB128, DEFB129, DEFB130A, DEFB130B, DEFB131A, DEFB131B, DEFB132, DEFB133, DEFB134, DEFB135, DEFB136, DEFB4A, DHH, DHRS11, DHRS13, DHRS4L2, DHRSX, DIPK2A, DIPK2B, DKK1, DKK2, DKK3, DKK4, DKKL1, DMBT1, DMKN, DMP1, DNASE1, DNASE1L2, DNASE1L3, DPP4
DPP7, DPT, DRAXIN, DSCAM, DSPP, EBI3, ECM1, ECM2, ECRG4, EDA, EDDM13, EDDM3A, EDDM3B, EDIL3, EDN1, EDN2, EDN3, EFEMP1, EFEMP2, EFNA1, EFNA4, EGFL6, EGFL7, EGFL8, EGFLAM, EGFR, ELN, ELSPBP1, EMC10, EMCN, EMID1, EMILIN1, EMILIN2, EMILIN3, ENAM, ENDOD1, ENDOU, ENHO, ENOX1, ENOX2, ENPP1, ENPP2, ENPP3, ENPP5, ENTPD5, ENTPD6, EPCIP, EPDR1, EPGN, EPHA10
EPHA3, EPHB6, EPO, EPOR, EPPIN, EPYC, ERBB3, EREG, ERFE, ERO1A, ERVH48-1, ERVMER34-1, ESM1, EXOC3-AS1, EXT2, EXTL2, EYS, F10, F11, F12, F13A1, F13B, F2, F3, F5, F7, F8, F9, FABP5, FAM180A, FAM180B, FAM20A, FAM20C, FAM237A, FAM237B, FAM24A, FAM24B, FAM3A, FAM3B, FAM3C, FAM3D, FAP, FAS, FASLG, FBLN1, FBLN2, FBLN5, FBLN7, FBN1, FBN2
FBN3, FBXO45, FCAR, FCER2, FCGBP, FCGR3A, FCGR3B, FCMR, FCN1, FCN2, FCN3, FDCSP, FETUB, FGA, FGB, FGF1, FGF10, FGF16, FGF17, FGF18, FGF19, FGF2, FGF20, FGF21, FGF22, FGF23, FGF3, FGF4, FGF5, FGF6, FGF7, FGF8, FGF9, FGFBP1, FGFBP2, FGFBP3, FGFR2, FGFR3, FGFR4, FGG, FGL1, FGL2, FIBIN, FJX1, FKRP, FLRT1, FLRT2, FLRT3, FLT1, FLT3LG
FLT4, FMOD, FN1, FNDC1, FNDC4, FNDC5, FNDC7, FOLR1, FOLR2, FOLR3, FREM1, FREM3, FRZB, FSHB, FST, FSTL1, FSTL3, FSTL4, FSTL5, FUCA2, FURIN, FUT6, GABBR1, GAL, GALNT1, GALNT2, GALP, GARS1, GAS6, GASK1A, GAST, GATD1, GBP1, GC, GCG, GDF1, GDF10, GDF11, GDF15, GDF2, GDF3, GDF5, GDF6, GDF7, GDF9, GDNF, GFER, GFOD1, GFOD2, GFRA4
GGH, GH1, GH2, GHR, GHRH, GHRL, GIP, GKN1, GKN2, GKN3P, GLB1L, GLB1L2, GLDN, GLIPR1L1, GLT1D1, GNAS, GNLY, GNPTG, GNRH1, GNRH2, GP2, GPC1, GPC2, GPC4, GPC5, GPC6, GPHA2, GPHB5, GPI, GPLD1, GPR15LG, GPX3, GPX5, GPX6, GPX7, GREM1, GREM2, GRN, GRP, GSDMD, GSN, GUCA2A, GUCA2B, GZMA, GZMB, GZMK, GZMM, HABP2, HAMP, HAPLN1
HAPLN2, HAPLN3, HAPLN4, HBEGF, HCG22, HDGF, HEG1, HGFAC, HHIP, HHIPL1, HHIPL2, HHLA1, HILPDA, HLA-E, HLA-G, HMCN1, HMCN2, HMGB1, HMGB2, HMSD, HNRNPA2B1, HP, HPR, HPSE, HPSE2, HPX, HRG, HSD11B1L, HSP90AB1, HSPA1A, HSPB6, HSPG2, HTN1, HTN3, HTRA1, HTRA3, HTRA4, HYAL1, HYAL3, IAPP, IBSP, ICAM4, ICOS, IDE, IFI30, IFI35, IFNA10, IFNA13, IFNA14, IFNA16
IFNA17, IFNA2, IFNA21, IFNA4, IFNA5, IFNA6, IFNA7, IFNA8, IFNAR2, IFNB1, IFNE, IFNG, IFNK, IFNL1, IFNL2, IFNL3, IFNL4, IFNW1, IGF1, IGF2, IGFALS, IGFBP1, IGFBP2, IGFBP3, IGFBP4, IGFBP5, IGFBP6, IGFBP7, IGFBPL1, IGFL1, IGFL2, IGFL3, IGFL4, IGHA1, IGHA2, IGHD, IGHD1-1, IGHE, IGHG1, IGHG2, IGHG3, IGHG4, IGHJ1, IGHM, IGHV1-18, IGHV1-2, IGHV1-24, IGHV1-3, IGHV1-38-4, IGHV1-45
IGHV1-46, IGHV1-58, IGHV1-69, IGHV1-69-2, IGHV1-69D, IGHV1-8, IGHV2-26, IGHV2-5, IGHV2-70, IGHV2-70D, IGHV3-11, IGHV3-13, IGHV3-15, IGHV3-16, IGHV3-20, IGHV3-21, IGHV3-23, IGHV3-30, IGHV3-30-3, IGHV3-30-5, IGHV3-33, IGHV3-35, IGHV3-38, IGHV3-38-3, IGHV3-43, IGHV3-43D, IGHV3-48, IGHV3-49, IGHV3-53, IGHV3-64, IGHV3-64D, IGHV3-66, IGHV3-7, IGHV3-72, IGHV3-73, IGHV3-74, IGHV3-9, IGHV4-28, IGHV4-30-2, IGHV4-30-4, IGHV4-31, IGHV4-34, IGHV4-38-2, IGHV4-39, IGHV4-4, IGHV4-59, IGHV4-61, IGHV5-10-1, IGHV5-51, IGHV6-1
IGHV7-4-1, IGHV7-81, IGHV8-51-1, IGIP, IGKC, IGKJ1, IGKV1-12, IGKV1-13, IGKV1-16, IGKV1-17, IGKV1-27, IGKV1-33, IGKV1-37, IGKV1-39, IGKV1-5, IGKV1-6, IGKV1-8, IGKV1-9, IGKV1D-12, IGKV1D-13, IGKV1D-16, IGKV1D-17, IGKV1D-33, IGKV1D-37, IGKV1D-39, IGKV1D-42, IGKV1D-43, IGKV1D-8, IGKV2-24, IGKV2-28, IGKV2-29, IGKV2-30, IGKV2-40, IGKV2D-24, IGKV2D-26, IGKV2D-28, IGKV2D-29, IGKV2D-30, IGKV2D-40, IGKV3-11, IGKV3-15, IGKV3-20, IGKV3-7, IGKV3D-11, IGKV3D-15, IGKV3D-20, IGKV3D-7, IGKV4-1, IGKV5-2, IGKV6-21
IGKV6D-21, IGKV6D-41, IGLC1, IGLC2, IGLC3, IGLC6, IGLC7, IGLJ1, IGLL1, IGLL5, IGLON5, IGLV1-36, IGLV1-40, IGLV1-44, IGLV1-47, IGLV1-50, IGLV1-51, IGLV10-54, IGLV11-55, IGLV2-11, IGLV2-14, IGLV2-18, IGLV2-23, IGLV2-33, IGLV2-8, IGLV3-1, IGLV3-10, IGLV3-12, IGLV3-16, IGLV3-19, IGLV3-21, IGLV3-22, IGLV3-25, IGLV3-27, IGLV3-32, IGLV3-9, IGLV4-3, IGLV4-60, IGLV4-69, IGLV5-37, IGLV5-39, IGLV5-45, IGLV5-48, IGLV5-52, IGLV6-57, IGLV7-43, IGLV7-46, IGLV8-61, IGLV9-49, IGSF1
IGSF10, IHH, IL10, IL11, IL11RA, IL12A, IL12B, IL13, IL15, IL15RA, IL16, IL17A, IL17B, IL17C, IL17D, IL17F, IL17RA, IL17RB, IL17RE, IL17REL, IL18, IL18BP, IL19, IL1A, IL1B, IL1F10, IL1R1, IL1R2, IL1RAP, IL1RL1, IL1RN, IL2, IL20, IL21, IL22, IL22RA2, IL23A, IL24, IL25, IL26, IL27, IL3, IL31, IL32, IL33, IL34, IL36A, IL36B, IL36G, IL36RN
IL37, IL4, IL4I1, IL4R, IL5, IL6, IL6R, IL6ST, IL7, IL7R, IL9, IL9R, IMPG1, IMPG2, INHA, INHBA, INHBB, INHBC, INHBE, INS, INSL3, INSL4, INSL5, INSL6, IRX2-DT, ISG15, ISLR, ISM1, ISM2, ITFG1, ITGBL1, ITIH1, ITIH2, ITIH3, ITIH4, ITIH5, ITIH6, ITLN1, ITLN2, ITM2B, IZUMO4, JAM3, JCHAIN, KARS1, KAZALD1, KCNJ5-AS1, KCP, KDR, KERA, KIR3DX1
KIRREL3, KISS1, KITLG, KL, KLK10, KLK11, KLK12, KLK13, KLK14, KLK15, KLK3, KLK4, KLK5, KLK6, KLK7, KLK8, KLK9, KLKB1, KNG1, KRT10, KRTDAP, LACRT, LAD1, LAG3, LAIR2, LALBA, LAMA1, LAMA2, LAMA3, LAMA4, LAMA5, LAMB1, LAMB2, LAMB3, LAMB4, LAMC1, LAMC2, LAMC3, LAS2, LBP, LCAT, LCN1, LCN10, LCN12, LCN15, LCN1P1, LCN2, LCN6, LCN8, LCN9
LEAP2, LECT2, LEFTY1, LEFTY2, LEG1, LEP, LEPR, LGALS1, LGALS3, LGALS3BP, LGALS7B, LGALS9, LGI1, LGI2, LGI3, LGI4, LHB, LIF, LIFR, LILRA2, LILRA3, LILRA5, LILRB1, LINC00305, LINC03122, LIPC, LIPF, LIPG, LIPH, LIPI, LIPK, LIPM, LIPN, LLCFC1, LNPEP, LOX, LOXL1, LOXL2, LOXL3, LOXL4, LPAL2, LPL, LPO, LRG1, LRP8, LRRC17, LTA, LTBP1, LTBP2, LTBP3
LTBP4, LTF, LUM, LUZP2, LY6G5B, LY6G5C, LY6K, LY86, LY96, LYG1, LYG2, LYPD6, LYPD8, LYZ, LYZL1, LYZL2, LYZL4, LYZL6, MAMDC2, MAN2B2, MANF, MAPT, MASP1, MASP2, MATN1, MATN2, MATN3, MATN4, MBL2, MDFIC, MDK, MEGF6, MENT, MEP1B, MEPE, MET, METRN, METRNL, METTL24, MFAP2, MFAP4, MFAP5, MFGE8, MGAT4A, MGAT5, MGP, MIA, MIF, MINPP1, MLN
MMEL1, MMP1, MMP10, MMP11, MMP12, MMP13, MMP16, MMP17, MMP19, MMP2, MMP20, MMP21, MMP24, MMP25, MMP26, MMP28, MMP3, MMP7, MMP8, MMP9, MMRN1, MMRN2, MPEG1, MR1, MSLN, MSMB, MSMP, MST1, MST1L, MSTN, MT-RNR1, MT-RNR2, MTCL2, MTRNR2L1, MTRNR2L10, MTRNR2L11, MTRNR2L12, MTRNR2L13, MTRNR2L2, MTRNR2L3, MTRNR2L4, MTRNR2L5, MTRNR2L6, MTRNR2L7, MTRNR2L8, MTRNR2L9, MUC1, MUC13, MUC15, MUC16
MUC17, MUC19, MUC2, MUC20, MUC3A, MUC4, MUC5AC, MUC5B, MUC6, MUC7, MUCL1, MUSTN1, MXRA5, MYDGF, MYOC, MZB1, NAMPT, NAPSA, NAXE, NBL1, NCAM1, NCAN, NDFIP1, NDNF, NDP, NECTIN1, NECTIN4, NELL1, NELL2, NENF, NETO1, NGF, NGRN, NHLRC3, NICOL1, NID1, NID2, NINJ1, NLGN1, NLRP3, NMB, NMI, NMS, NMU, NODAL, NOG, NOTCH2NLA, NOTCH2NLB, NOTCH2NLC, NOTUM
NPB, NPC2, NPFF, NPIPB15, NPIPB7, NPNT, NPPA, NPPB, NPPC, NPS, NPTX1, NPTX2, NPVF, NPW, NPY, NRCAM, NRG1, NRG2, NRG3, NRG4, NRP1, NRP2, NRTN, NSUN2, NTF3, NTF4, NTN1, NTN3, NTN4, NTN5, NTS, NUCB1, NUCB2, NXPE1, NXPE3, NXPE4, NXPH1, NXPH2, NXPH3, NXPH4, NYX, OAS1, OBP2A, OBP2B, OC90, ODAM, ODAPH, OGN, OLFM1, OLFM2
OLFM3, OLFM4, OLFML1, OLFML2A, OLFML2B, OLFML3, OLR1, OMD, OOSP1, OOSP2, OOSP3, OOSP4A, OOSP4B, OPRPN, OPTC, ORM1, ORM2, OSCAR, OSM, OSTN, OTOA, OTOG, OTOGL, OTOL1, OTOR, OTOS, OVCH1, OVCH2, OVOS1, OXT, P3H1, PAEP, PAM, PAMR1, PAPLN, PAPPA, PAPPA2, PATE1, PATE2, PATE3, PATE4, PCDH12, PCDH15, PCDHA1, PCDHA10, PCDHA6, PCOLCE, PCOLCE2, PCSK1N, PCSK2
PCSK5, PCSK6, PCSK9, PCYOX1L, PDCD1LG2, PDCD6IP, PDGFA, PDGFB, PDGFC, PDGFD, PDGFRL, PDYN, PDZD11, PDZD2, PEBP4, PENK, PF4, PF4V1, PGA3, PGA4, PGA5, PGC, PGF, PGLYRP1, PGLYRP2, PGLYRP3, PGLYRP4, PGRMC1, PGRMC2, PI15, PI16, PI3, PIBF1, PIGR, PILRA, PINLYP, PIP, PKD1, PKD1L1-AS1, PKD2, PKDCC, PKHD1, PLA1A, PLA2G10, PLA2G12A, PLA2G12B, PLA2G15, PLA2G1B, PLA2G2A, PLA2G2C
PLA2G2D, PLA2G2E, PLA2G2F, PLA2G3, PLA2G5, PLA2G7, PLA2R1, PLAC1, PLAC9, PLAT, PLAU, PLAUR, PLG, PLGLA, PLGLB1, PLOD3, PLTP, PLXDC1, PLXNB1, PM20D1, PMCH, PMEL, PNLIP, PNLIPRP1, PNLIPRP2, PNLIPRP3, PNOC, PODN, PODNL1, POLGARF, POMC, PON1, PON3, POSTN, PPBP, PPIA, PPT1, PPY, PRADC1, PRAP1, PRB1, PRB2, PRB3, PRB4, PRELP, PRF1, PRG2, PRG4, PRH2, PRL
PRLH, PRLR, PRNT, PROC, PROK1, PROK2, PROS1, PROZ, PRR27, PRR4, PRSS1, PRSS12, PRSS2, PRSS22, PRSS23, PRSS27, PRSS29P, PRSS3, PRSS33, PRSS35, PRSS36, PRSS37, PRSS38, PRSS3P2, PRSS47P, PRSS48, PRSS51, PRSS53, PRSS54, PRSS57, PRSS58, PRSS8, PRTN3, PRXL2A, PSAP, PSAPL1, PSG1, PSG11, PSG2, PSG3, PSG4, PSG5, PSG6, PSG7, PSG8, PSG9, PSORS1C2, PSPN, PTEN, PTGDS
PTH, PTH2, PTHLH, PTN, PTPRJ, PTPRR, PTPRZ1, PTX3, PTX4, PVR, PXDN, PXDNL, PYY, PYY2, PYY3, PZP, QPCT, QRFP, QSOX1, QSOX2, R3HDML, RAET1E, RAET1G, RARRES1, RARRES2, RBAKDN, RBP3, RBP4, REG1A, REG1B, REG3A, REG3G, REG4, RELN, REN, RETN, RETNLB, RLN1, RLN2, RLN3, RNASE1, RNASE10, RNASE11, RNASE12, RNASE13, RNASE3, RNASE4, RNASE6, RNASE7, RNASE8
RNASE9, RNASET2, RNLS, RNPEP, RPTN, RS1, RSPO1, RSPO2, RSPO3, RSPO4, RSPRY1, RTBDN, S100A12, S100A13, S100A4, S100A7, S100A8, S100A9, S100B, SAA1, SAA2, SAA4, SAMD1, SBSN, SBSPON, SCG2, SCG3, SCG5, SCGB1A1, SCGB1C1, SCGB1C2, SCGB1D1, SCGB1D2, SCGB1D4, SCGB2A1, SCGB2A2, SCGB2B2, SCGB3A1, SCGB3A2, SCGN, SCN1B, SCPEP1, SCPPPQ1, SCRG1, SCT, SCUBE1, SCUBE2, SCUBE3, SDC1, SDC4
SDCBP, SDF2, SECTM1, SELENOP, SEMA3A, SEMA3B, SEMA3C, SEMA3D, SEMA3E, SEMA3F, SEMA3G, SEMG1, SEMG2, SERPINA1, SERPINA10, SERPINA11, SERPINA12, SERPINA13P, SERPINA3, SERPINA4, SERPINA5, SERPINA6, SERPINA7, SERPINA9, SERPINB1, SERPINB2, SERPINB5, SERPINC1, SERPINE1, SERPINE2, SERPINE3, SERPINF1, SERPINF2, SERPING1, SERPINI1, SERPINI2, SFN, SFRP1, SFRP2, SFRP4, SFRP5, SFTA2, SFTA3, SFTPA1, SFTPA2, SFTPB, SFTPC, SFTPD, SHBG, SHH
SIGLEC1, SIGLEC10, SIGLEC6, SIRPD, SLAMF1, SLIT1, SLIT2, SLIT3, SLITRK1, SLPI, SLURP1, SLURP2, SMIM20, SMOC1, SMOC2, SMPD1, SMPDL3A, SMPDL3B, SMR3A, SMR3B, SNCA, SNED1, SNORC, SOD3, SORL1, SOST, SOSTDC1, SPACA3, SPACA5B, SPACA7, SPAG11A, SPAG11B, SPARC, SPARCL1, SPATA20, SPATA6, SPINK1, SPINK13, SPINK14, SPINK2, SPINK4, SPINK5, SPINK6, SPINK7, SPINK8, SPINK9, SPINT1, SPINT3, SPINT4, SPOCK1
SPOCK2, SPOCK3, SPON1, SPON2, SPP1, SPP2, SPRR2A, SPX, SRGN, SRPX2, SSBP3-AS1, SSC4D, SSC5D, SSPOP, SST, ST3GAL1, ST3GAL2, ST3GAL3, ST3GAL4, ST6GAL1, ST8SIA2, ST8SIA4, STATH, STC1, STC2, STRCP1, STX1A, SULF1, SULF2, SUSD4, SVBP, SVEP1, TAC1, TAC3, TAC4, TAFA1, TAFA3, TAFA4, TAFA5, TCN1, TCN2, TCTN1, TECTA, TECTB, TEK, TEX101, TF, TFF1, TFF2, TFF3
TFPI, TFPI2, TFRC, TG, TGFA, TGFB1, TGFB2, TGFB3, TGFBI, TGFBR2, TGFBR3, TGM2, THBS1, THBS4, THEM6, THNSL2, THPO, THSD1, THSD4, THSD7A, TIMD4, TIMP1, TIMP2, TIMP3, TIMP4, TINAG, TINAGL1, TLL1, TLL2, TMEFF2, TMEM119, TMEM25, TMEM98, TMPRSS11D, TMPRSS11E, TMPRSS13, TMPRSS2, TMPRSS4, TMX1, TNC, TNF, TNFAIP6, TNFRSF11B, TNFRSF18, TNFRSF1A, TNFRSF1B, TNFRSF25, TNFRSF6B, TNFSF10, TNFSF11
TNFSF12, TNFSF13, TNFSF13B, TNFSF14, TNFSF15, TNN, TNR, TNXB, TOR2A, TPSAB1, TPSB2, TPSD1, TREM1, TREM2, TREML4, TRH, TSHB, TSKU, TSLP, TSPEAR, TTR, TUB, TUFT1, TULP1, TULP2, TULP3, TWSG1, TXN, TXNDC16, UCMA, UCN, UCN2, UCN3, ULBP2, UMOD, USH2A, UTS2, UTS2B, VASH1, VASH2, VASN, VCAM1, VCAN, VEGFA, VEGFB, VEGFC, VEGFD, VGF, VIP, VIT
VMO1, VSTM1, VSTM2A, VSTM4, VTN, VWA1, VWA2, VWA3A, VWA5B1, VWA7, VWC2, VWC2L, VWCE, VWDE, VWF, WFDC1, WFDC10A, WFDC10B, WFDC11, WFDC12, WFDC13, WFDC2, WFDC3, WFDC5, WFDC6, WFDC8, WFDC9, WFIKKN1, WFIKKN2, WIF1, WNT1, WNT10A, WNT10B, WNT11, WNT16, WNT2, WNT2B, WNT3, WNT3A, WNT4, WNT5A, WNT5B, WNT6, WNT7A, WNT7B, WNT8A, WNT8B, WNT9A, WNT9B, XCL1
XCL2, XDH, XYLT1, XYLT2, YBX1, ZBED3, ZG16, ZG16B, ZNF22-AS1, ZP1, ZP2, ZP3, ZP4, ZPBP, ZPBP2, ZPLD1